Left side:
- guanosine(2553) in 23S rRNA: GENERIC:18248; reactive part GMP residue (CHEBI:74269, position 2553)
- S-adenosyl-L-methionine [S-adenosyl-L-methionine zwitterion]: CHEBI:59789; formula C15H23N6O5S, charge 1; SMILES C[S+](CC[C@H]([NH3+])C(=O)[O-])C[C@H]1O[C@@H](n2cnc3c(N)ncnc32)[C@H](O)[C@@H]1O
Right side:
- 2'-O-methylguanosine(2553) in 23S rRNA: GENERIC:18249; reactive part 2'-O-methylguanosine 5'-phosphate residue (CHEBI:74445, position 2553)
- S-adenosyl-L-homocysteine [S-adenosyl-L-homocysteine zwitterion]: CHEBI:57856; formula C14H20N6O5S, charge 0; SMILES Nc1ncnc2c1ncn2[C@@H]1O[C@H](CSCC[C@H]([NH3+])C(=O)[O-])[C@@H](O)[C@H]1O
- H(+) [hydron]: CHEBI:15378; formula H, charge 1; SMILES [H+]
Reaction SMILES (left to right): *O[C@H]1[C@@H](O)[C@H](N2C=NC3=C2N=C(N)NC3=O)O[C@@H]1COP(*)(=O)[O-].C[S+](CC[C@H]([NH3+])C(=O)[O-])C[C@H]1O[C@@H](N2C=NC3=C2N=CN=C3N)[C@H](O)[C@@H]1O>>*O[C@H]1[C@@H](OC)[C@H](N2C=NC3=C2N=C(N)NC3=O)O[C@@H]1COP(*)(=O)[O-].NC1=NC=NC2=C1N=CN2[C@@H]1O[C@H](CSCC[C@H]([NH3+])C(=O)[O-])[C@@H](O)[C@H]1O.[H+]
Status: approved, chemically balanced.

Enzymes curated in Swiss-Prot (1 proteins, 1 organisms):
- Bacillus subtilis (strain 168): rlmP, 23S rRNA (guanosine(2553)-2'-O)-methyltransferase RlmP (P94538; physiological direction left-to-right; experimental; PMID:35710145)

Literature: PMID:35710145

These participants make up RHEA:73759: guanosine(2553) in 23S rRNA + S-adenosyl-L-methionine = 2'-O-methylguanosine(2553) in 23S rRNA + S-adenosyl-L-homocysteine + H(+)
Gene Ontology function: GO:0062105 RNA 2'-O-methyltransferase activity
Comment: E. coli numbering for 23S rRNA
Specific form of: a ribonucleotide in rRNA + S-adenosyl-L-methionine = a 2'-O-methylribonucleotide in rRNA + S-adenosyl-L-homocysteine + H(+) (RHEA:48628)
